Organism: Mus musculus
Assembly: Heterooctamer

Components:
- divalent metal cation (CHEBI:60240), 6 copies
- Idh3g (Isocitrate dehydrogenase [NAD] subunit gamma 1, mitochondrial, UniProt P70404), 2 copies
- Idh3b (UniProt Q91VA7), 2 copies
- Idh3a (Isocitrate dehydrogenase [NAD] subunit alpha, mitochondrial, UniProt Q9D6R2), 4 copies

EC: 1.1.1.41
Rhea reactions: RHEA:23632
Evidence: biological system reconstruction evidence based on orthology evidence used in manual assertion (ECO:0005544)
References: PMID 28098230, PMID 14555658

Complex: Mitochondrial isocitrate dehydrogenase complex (NAD+)
Complex Portal accession: CPX-556
Also called: Isocitrate dehydrogenase (NAD+) holoenzyme; NAD-dependent isocitrate dehydrogenase; Isocitrate dehydrogenase holoenzyme; threo-Ds-isocitrate:NAD+ oxidoreductase (decarboxylating); IDH; beta-ketoglutaric-isocitric carboxylase; nicotinamide adenine dinucleotide isocitrate dehydrogenase; NAD isocitrate dehydrogenase; NAD isocitric dehydrogenase; NAD-linked isocitrate dehydrogenase; NAD-specific isocitrate dehydrogenase; isocitric acid dehydrogenase; isocitric dehydrogenase

Tricarboxylic acid cycle enzyme which catalyzes the conversion of threo-Ds-isocitrate to alpha-ketoglutarate and carbon dioxide, important for regulatory control of mitochondrial energy metabolism. Allosterically regulated, activated by citrate and ADP, inhibited by ATP. There are two binding sites per tetramer for each of its ligands: isocitrate, Mn2+, NAD, ADP, NADH, and NADPH. During the oxidative decarboxylation, NAD reacts with Mn2+-isocitrate. The active sites are shared between the Mn2+-binding alpha and gamma subunits and between the NAD-binding alpha and beta subunits. The allosteric activator ADP has been found to be associated with only the beta and gamma subunits.

Properties: MW = 315kDa, suggesting complex is probably octameric. The alpha and gamma subunits form a compact heterodimer with a pseudo two-fold symmetry and the heterodimer interface is mainly mediated by extensive hydrophilic and hydrophobic interactions. The active site is located in the cleft formed by domains of the alpha subunit and of the gamma subunit, and comprises of the binding sites for the metal ion, substrate isocitrate and coenzyme NAD. The allosteric site is located in the cleft formed by domains of the gamma subunit and a small domain of the alpha subunit, and comprises of the binding sites for the metal ion and activators citrate and ADP.

Gene Ontology: NAD binding (GO:0051287); tricarboxylic acid cycle (GO:0006099); isocitrate dehydrogenase (NAD+) activity (GO:0004449); isocitrate dehydrogenase complex (NAD+) (GO:0045242); mitochondrion (GO:0005739)